a 2-acyl-sn-glycero-3-phospho-L-serine (cpd40212) in ModelSEED biochemistry

formula C7H12NO9PR, charge -1; SMILES *C(=O)O[C@H](CO)COP(=O)([O-])OC[C@H]([NH3+])C(=O)[O-]

Synonyms: 1-lysophosphatidylserine(1-); 2-acyl-sn-glycero-3-phospho-L-serine(1-); a 1-lysophosphatidylserine; a 2-acyl-1-lyso-sn-glycero-3-phospho-L-serine; a 2-acyl-1-lyso-phosphatidylserine

MetaCyc 1-Lysophosphatidylserines; ChEBI 65214

Formed in:
- H2O + L-1-PHOSPHATIDYL-SERINE <=> Carboxylic acid + a 2-acyl-sn-glycero-3-phospho-L-serine (rxn51505)
- core oligosaccharide-lipid A (E. coli K-12 core type) (no GlcNAc) + a 1-palmitoyl-2-acyl-phosphatidylserine <=> a 2-acyl-sn-glycero-3-phospho-L-serine + a hepta-acylated core oligosaccharide lipid A (E. coli K-12 type) (rxn57577)
- H2O + L-1-PHOSPHATIDYL-SERINE <=> Fatty-Acids + a 2-acyl-sn-glycero-3-phospho-L-serine (rxn58804)
Consumed in:
- H2O + a 2-acyl-sn-glycero-3-phospho-L-serine <=> L-Serine + H+ + 2-Acyl-sn-glycerol 3-phosphate (rxn51430)